Deposition of Energy leads to Increase, Oxidative Stress (part 2 of 2)
Ji et al, 2015 | In vitro. HLECs were exposed to UVB irradiation (297 nm; 2 W/m2) for 0 – 120 min. Total antioxidative capability (T-AOC), ROS levels, MDA, and SOD were measured at various time points at 5-120 min. | HLECs exposed to 1 W/m2 UVB for 0 - 120 min (representative of dose) showed a gradual increase in ROS levels that began to plateau 105 min post-irradiation at an ROS level 750 000x control.
Hua et al, 2019 | In vitro. HLECs were exposed to 4050, 8100 and 12,150 J/m2 of UVB-irradiation at 1.5, 3.0 and 4.5 W/m2. MDA, SOD, GSH-Px, and GSH were measured. | MDA activity as a ratio of the control increased about 1.5 at 3.0 W/m2 and about 3 at 4.5 W/m2. SOD activity as a ratio of the control decreased about 0.1 at 1.5 W/m2, 0.2 at W/m2, and 0.3 at 4.5 W/m2. GSH-Px activity as a ratio of the control decreased about 0.02 at 3.0 W/m2 and 0.2 at 4.5 W/m2. GSH activity as a ratio of the control decreased about 0.2 at 3.0 W/m2 and 0.7 at 4.5 W/m2.
Chen et al, 2021 | In vivo. Male rats were irradiated with 0, 0.4, 1.2 and 3.6 Sv of neutron-irradiation at 14, 45 and 131 mSv/h. In rat lenses, MDA, GSH, and SOD, were measured. | MDA concentration decreased by about 1.5 nmol/mg protein at 1.2 Sv and increased by about 7.5 nmol/mg protein relative to the control at 3.6 Sv. GSH concentration increased by about 3.5 µg/mg protein and decreased by about 1 µg/mg protein relative to the control at 3.6 Sv (neutron radiation). SOD activity decreased by about 0.08 U/mg protein relative to the control at 3.6 Sv. It should be noted that Sv is not the correct unit when investigating animals and cultured cells, radiation should have been measured in Gy (ICRU, 1998).
Zigman et al., 2000 | In vitro. Rabbit LECs were exposed to 3-12 J/cm2 of UVA-irradiation (300-400 nm range, 350 nm peak). CAT activity was assayed to demonstrate oxidative stress. | Rabbit LECs exposed to 3 – 12 J/cm2 UVA showed an approximately linear decrease in catalase activity (indicative of increased oxidative stress) with the maximum dose displaying a 3.8x decrease.
Chitchumroonchokchai et al, 2004 | In vitro. HLECs were exposed to 300 J/m2 of UVB-irradiation at 3 mW/cm2. MDA and HAE were used to measure oxidative stress. | The concentration of MDA and HAE increased by about 900 pmol/mg protein compared to the control after irradiation with 300 J/m2 UVB.
Zigman et al, 1995 | In vitro. Rabbit and squirrel LECs were exposed to 6, 9, 12, 15 and 18 J/m2 of UV-irradiation at 3 J/cm2/h (300-400 nm range, 350 nm peak). CAT was used to measure oxidative stress levels. | The CAT activity was 10% of the control activity at 6 J/cm2, and then decreased to 0% of the control activity at 18 J/cm2 (99.9% UV-A and 0.1% UV-B).
Karimi et al, 2017 | In vivo. Adult rats were exposed to 15 Gy of gamma 60Co-irradiation at a dose rate of 98.5 cGy/min. In lens tissue, MDA, thiobarbituric acid (TBA), and GSH levels were used to indicate oxidative stress. | MDA concentration increased from 0.37 +/- 0.03 to 1.60 +/- 0.16 nmol/g of lens after irradiation. GSH concentration decreased from 0.99 +/- 0.06 to 0.52 +/- 0.16 µmol/g of lens after exposure.
Rong et al., 2019 | In vitro. HLECs were exposed to UVB-irradiation (297 nm; 2 W/m2 for 10 min). Intracellular H2O2 and superoxide levels were measured. | The amount of ROS was measured as the dicholofluoroscein (DCFH-DA) fluorescence density, which increased about 10-fold relative to the control. A similar test but with dihydroethidium (DHE) staining showed a fluorescence density increase of about 3-fold relative to the control.
Kubo et al., 2010 | In vitro. Lenses isolated from mice were exposed to 400 or 800 J/m2 of UVB-irradiation. ROS levels were measured. | The ratio of ROS level/survived LECs increased from about 175 to 250% after exposure to 400 and 800 J/m2 UVB respectively.
Kang et al., 2020 | In vitro. HLECs were exposed to 0.09 mW/cm2 UVB-irradiation (275-400 nm range, 310 nm peak) for 15 min. MDA and SOD activity were measured. | MDA activity increased about 30% compared to control after 15 min of 0.09 mW/cm2 UVB exposure. SOD activity decreased about 50% compared to control under the same conditions.
Yang et al., 2020 | In vitro. HLEs were irradiated with 30 mJ/cm2 of UVB-irradiation. ROS levels were determined. | The level of ROS production in HLEs increased approximately 5-fold as determined by 2’,7’-dichlorofluorescein diacetate after exposure to 30 mJ/cm2 UVB.
Zhang et al., 2012 | In vivo. Adult mice were exposed to 20.6 kJ/m2 UV-irradiation (313 nm peak; 1.6 mW/cm2). GSH levels were measured in lens homogenates. | Decrease in GSH of about 1 and 2 µmol/g wet weight compared to control after 1 and 16 months respectively after 20.6 kJ/m2 UV (313 nm peak) at 1.6 mW/cm2.

Time scale:
Time Concordance
Reference | Experiment Description | Result
Tseng et al., 2014 | In vitro. Neural stem/precursor cells isolated from mouse subventricular and hippocampal dentate subgranular zones were exposed to 1-200 cGy of 56Fe irradiation at dose rates ranging from 5-50 cGy/min. RONS were measured from 1 to 8 weeks post-irradiation. | Compared to sham-irradiated controls, a trend toward increasing oxidative stress was seen, particularly at 1- and 4-weeks post-irradiation where RONS levels showed dose-responsive increases. The greatest rise was also seen at 10 cGy where relative RONS levels increased ~2-fold from 1 to 4 weeks, ~3-fold from 4 to 6 weeks and ~2 fold from 6 to 8 weeks. RONS were also found increased at doses as low as 2 cGy at 12 and 24h post-irradiation.
Suman et al., 2013 | In vivo. Female mice were exposed to either 1.3 Gy of 56Fe irradiation (1 GeV/nucleon; dose rate of 1 Gy/min) or 2 Gy of gamma irradiation (dose rate of 1 Gy/min). ROS were measured in cerebral cortical cells at 2 and 12 months. | ROS levels showed statistically significant increases after 56Fe irradiation at both 2 and 12 months, while gamma irradiation led to an increase at only 2 months. The percent fluorescence intensity of ROS levels for control, gamma irradiated and 56Fe-irradiated were approximately 100, 115 and 140 at 2 months, and 100, 90 and 125 at 12 months, respectively.
Limoli et al., 2004 | In vitro. Neural stem/precursor cells isolated from mouse subventricular and hippocampal dentate subgranular zones were exposed to 1 or 5 Gy of 56Fe irradiation at dose rates ranging from 4.5 Gy/min. RONS were measured at various time points until 33 days post-exposure. | ROS levels exhibited statistically significant fluctuations, increasing over the first 12h before dropping at 18h and rising again at 24h. At 5 Gy, ROS levels fluctuated with a peak at 7 days, a decrease at 13 days, an increase at 25 days, and a decrease below control levels at 33 days. At 1 Gy, ROS levels peaked at 25 days and also decreased below control at 33 days.
Gledzinski et al., 2005 | In vitro. Neural precursor cells derived from rats were irradiated with 1, 2, 5 and 10 Gy of proton (1.7-1.9 Gy/min). ROS levels were determined at 5-25h post-irradiation. | Proton irradiation led to a rapid rise in ROS levels, with the increase most marked at 6h (approximately 10-70% for 1 and 10 Gy, respectively). The increase in ROS persisted for 24h, mainly for 10 Gy where the ROS levels were around 30% above control at the 12, 18 and 24h mark.
Acharya et al., 2010 | In vitro. Human neural stem cells were subjected to 1, 2 or 5 Gy of gamma irradiation at a dose rate of 2.2 Gy/min. RONS and superoxide levels were measured at various time points until 7 days. | Intracellular RONS and superoxide levels showed significant increase from 2- to 4-fold at 12h. At 7 days, levels of RONS increased and were dose-responsive, elevated by ~3- to 7-fold and 3- to 5-fold, respectively, over sham-irradiated controls.
Rugo and Schiestl, 2004 | In vitro. Human lymphoblast cell lines (TK6 and TK6 E6) were irradiated with 2 Gy of X-irradiation at a dose rate of 0.72 Gy/min. ROS levels were measured at various time points until 29 days. | In the TK6 E6 clones, there was only a significant ROS increase at day 29 (45.7 DCF fluorescence units). In the TK6 clones, there were significant ROS increases at days 13 (26.0 DCF fluorescence units), 15 (26.3 DCF fluorescence units) and 20 (38.1 DCF fluorescence units), with a strong trend of increased ROS in the treated group at day 25. On day 18, ROS levels decreased in the irradiated group, and there was no significant difference at day 29.
Huang et al., 2018 | In vitro. Murine RAW264.7 cells were irradiated with 2 Gy of gamma rays at a rate of 0.83 Gy/min. ROS levels were measured at 2 and 8 h post-irradiation. | ROS levels in irradiated RAW264.7 cells decreased by ~10% from 2 h post-exposure to 8 h post-exposure (from ~138% above control at 2 h to ~98% above control at 8).
Zhang et al., 2018 | In vitro. hBMMSCs were irradiated with 2 Gy of X-rays at a rate of 0.6 Gy/min. Relative ROS concentration was measured at 0, 0.5, 2, 3, 6, 8, and 12 h post-irradiation. | ROS levels increased in time dependent manner until a peak of ~90% above control level at 3 h-post irradiation, and then steadily declined back to approximately control levels at 12 h post-irradiation.
Phillip et al., 2020 | In vitro. Human TICAE cells were irradiated with 0.25, 0.5, 2, and 10 Gy of 60Co gamma rays at a rate of 400 mGy/min. Levels of the antioxidants, SOD1 and PRDX5 were measured at 4 h, 24 h, 48 h, and 1-week post-irradiation to assess oxidative stress from IR exposure. | SOD1 levels did not follow a time-dependent pattern. However, SOD1 decreased at 2 Gy for every timepoint post-irradiation. While PRDX5 levels stayed at approximately baseline levels for the first two days after exposure to 10 Gy of radiation, levels elevated by ~1.6-fold after 1 week.
Ramadan et al., 2020 | In vitro. Human TICAE/TIME cells were irradiated with 0.1 and 5 Gy of X-rays at a rate of 0.5 Gy/min. Intracellular ROS production was measured at 45 min, 2 h, and 3 h post-irradiation. | After irradiation, ROS production saw time-dependent decreases in both TICAE and TIME cells from 45 min to 3 h post-exposure. ROS production was elevated at 45 min but returned to approximately baseline levels at 2 and 3 h.
Shen et al., 2018 | In vivo. 8-week-old, female, C57BL/6 mice were irradiated with 18 Gy of X-rays. Levels of the oxidative markers, 4-HNE and 3-NT, and the antioxidants, CAT and heme HO-1 were measured the aortas of the mice at 3, 7, 14, 28, and 84 days post-irradiation. | Significant changes were observed in 4-HNE, 3-NT, CAT, and HO-1 levels of irradiated mice after 3 days. 3-NT and HO-1 levels increased from days 3 to 7 and then progressively decreased, while 4-HNE levels followed the same pattern but with a peak at day 14. CAT levels were at their lowest at day 3 and followed a time dependent increase until day 84.
Ungvari et al., 2013 | In vitro. The CMVECs of adult male rats were irradiated with 2, 4, 6, and 8 Gy of 137Cs gamma rays. Production of the reactive oxygen species, peroxide and superoxide, were measured at 1- and 14-days post-irradiation. | ROS production was generally higher at day 1 than day 14, with the difference becoming progressively more significant from 2-8 Gy. Peroxide production was reduced from a ~3.25-fold increase compared to controls at day 1 back to baseline levels at day 14. Superoxide production had a ~1.6-fold increase at day 1 recover to baseline levels at day 14.
Ahmadi et al., 2021 | In vitro. HLEC and HLE-B3 cells were exposed to 0.1, 0.25 and 0.5 Gy of gamma irradiation at 0.3 and 0.065 Gy/min. ROS levels were measured. | In human LECs immediately exposed to 0.25 Gy gamma rays, the level of ROS positive cells increased by 5%, relative to control, 1 h post-irradiation.
Jiang et al., 2006 | In vitro. HLECs were exposed to UV-irradiation at a wavelength over 290 nm (30 mJ/cm2). ROS levels were measured. | Approximately 10-fold increase in ROS generation 15 min after exposure to 30 mJ/cm2 UV.
Pendergrass et al., 2010 | In vivo. Female mice were irradiated with 11 Gy of X-irradiation at a dose rate of 2 Gy/min. ROS levels in the lenses were used to represent oxidative stress. | 9 months after irradiation with 11 Gy X-rays at 2 Gy/min there’s 2250% cortical ROS relative to the control. 3 months after there was no significant change.
Belkacemi et al., 2001 | In vitro. Bovine lens cells were exposed to 10 Gy of X-irradiation at 2 Gy/min. GSH levels were measured. | The intracellular GSH pool was measured by a decrease of about 15% monobromobimane fluorescence relative to the control 24 h after exposure to 10 Gy X-rays at 2 Gy/min and there was a decrease of about 40% relative to the control by 120 h.
Weinreb and Dovrat, 1996 | In vitro. Bovine lenses were irradiated with 22.4 J/cm2 (10 min) and 44.8 J/cm2 (100 min) of UVA-irradiation at 8.5 mW/cm2. CAT levels were determined. | CAT activity decreased from 1.75 (control) to 0.5 U/mg protein at 48-168 h after exposure to 44.8 J/cm2 UV-A.
Cencer et al., 2018 | In vitro. HLECs were exposed to 0.014 and 0.14 J/cm2 of UVB-irradiation at 0.09, 0.9 mW/cm2 for 2 and 5 min. ROS levels (mainly H2O2) were measured. | About 5 min after exposure to both 0.09 and 0.9 mW/cm2 UVB for 2.5 min there is an increase of about 4 average brightness minus control (densitometric fluorescence scanning for ROS, mostly indicating H2O2). About 90 and 120 min after exposure to 0.9 mW/cm2 the average brightness minus control is about 35 and 20 respectively.
Yang et al., 2020 | In vitro. HLECs were irradiated with 30 mJ/cm2 of UVB-irradiation. Intracellular ROS levels were measured. | The level of ROS production in HLECs increased approximately 5-fold as determined by 2’,7’-dichlorofluorescein diacetate 24 h after exposure to 30 mJ/cm2 UVB.
Zhang et al., 2012 | In vivo. Adult mice were exposed to 20.6 kJ/m2 UV-irradiation (313 nm peak; 1.6 mW/cm2). GSH levels were measured in lens homogenates. | Decrease in GSH of about 1 and 2 µmol/g wet weight compared to control after 1 and 16 months respectively after 20.6 kJ/m2 UV (313 nm peak) at 1.6 mW/cm2.

Feedback loops:
The relationship between deposition of energy and increased oxidative stress leads to several feedforward loops. Firstly, ROS activates the transforming growth factor beta (TGF)-β, which increases the production of ROS. This process is modulated in normal cells containing PRDX-6, or cells with added MnTBAP, which will both prevent TGF-β from inducing ROS formation (Fatma et al., 2005). Secondly, ROS can damage human mitochondrial DNA (mtDNA), this can then cause changes to the cellular respiration mechanisms, leading to increased ROS production (Turner et al., 2002; Zhang et al., 2010; Tangvarasittichai & Tangvarasittichai, 2019, Ahmadi et al., 2021; Yves, 2000). Some other feedback loops through which deposition of energy causes oxidative stress are discussed by Soloviev & Kizub (2019).

Taxonomic applicability:
Most evidence is derived from in vitro studies, predominately using rabbit models. Evidence in humans and mice is moderate, while there is considerable available data using rat models. The relationship is applicable in both sexes; however, males are used more often in animal studies. No studies demonstrate the relationship in preadolescent animals, while adolescent animals were used very often, and adults were used occasionally in in vivo studies.

References:
Acharya, M. M. et al. (2010), “Consequences of ionizing radiation-induced damage in human neural stem cells”, Free radical biology & medicine, Vol. 49/12, Elsevier, Amsterdam, https://doi.org/10.1016/j.freeradbiomed.2010.08.021.
Ahmadi, M. et al. (2021), “Early responses to low-dose ionizing radiation in cellular lens epithelial models”, Radiation research, Vol. 197/1, Radiation Research Society, Bozeman, https://doi.org/10.1667/RADE-20-00284.1
Attar, M., Y. M. Kondolousy, N. Khansari, (2007), “Effect of High Dose Natural Ionizing Radiation on the Immune System of the Exposed Residents of Ramsar Town, Iran”, Iranian Journal of Allergy, Asthma and Immunology, Vol. 6/2, pp. 73-78.
Bai, J. et al. (2020), “Irradiation-induced senescence of bone marrow mesenchymal stem cells aggravates osteogenic differentiation dysfunction via paracrine signaling”, American Journal of Physiology - Cell Physiology, Vol. 318/5, American Physiological Society, Rockville, https://doi.org/10.1152/ajpcell.00520.2019.
Balasubramanian, D (2000), “Ultraviolet radiation and cataract”, Journal of ocular pharmacology and therapeutics, Vol. 16/3, Mary Ann Liebert Inc., Larchmont, https://doi.org/10.1089/jop.2000.16.285.
Baluchamy, S. et al. (2012), “Reactive oxygen species mediated tissue damage in high energy proton irradiated mouse brain”, Molecular and cellular biochemistry, Vol. 360/1-2, Springer, London, https://doi.org/10.1007/s11010-011-1056-2.
Baulch, J. E. et al. (2015), “Persistent oxidative stress in human neural stem cells exposed to low fluences of charged particles Redox biology, Vol. 5, Elsevier, Amsterdam, https://doi.org/10.1016/j.redox.2015.03.001.
Belkacémi, Y. et al. (2001), “Lens epithelial cell protection by aminothiol WR-1065 and anetholedithiolethione from ionizing radiation”, International journal of cancer, Vol. 96, John Wiley & Sons, Ltd., Hoboken, https://doi.org/10.1002/ijc.10346.
Cabrera M., R. Chihuailaf and F. Wittwer Menge (2011), “Antioxidants and the integrity of ocular tissues”, Veterinary medicine international, Vol. 2011, Hindawi, London, https://doi.org/10.4061/2011/905153.
Cadet, J. et al. (2012), “Oxidatively generated complex DNA damage: tandem and clustered lesions”, Cancer letters, Vol. 327, Elsevier, Amsterdam, https://doi.org/10.1016/j.canlet.2012.04.005.
Cencer, C. et al. (2018), “PARP-1/PAR activity in cultured human lens epithelial cells exposed to tow levels of UVB light”, Photochemistry and photobiology, Vol. 94, John Wiley & Sons, Ltd., Hoboken, https://doi.org/10.1111/php.12814.
Cervelli, T. et al. (2017), “A New Natural Antioxidant Mixture Protects against Oxidative and DNA Damage in Endothelial Cell Exposed to Low-Dose Irradiation”, Oxidative medicine and cellular longevity, Vol. 2017, Hindawi, London, https://doi.org/10.1155/2017/9085947.
Chen, Y. et al. (2021), “Effects of neutron radiation on Nrf2-regulated antioxidant defence systems in rat lens”, Experimental and therapeutic medicine, Vol. 21/4, Spandidos Publishing Ltd, Athens, https://doi.org/10.3892/etm.2021.9765.
Chien, L. et al. (2015) “Low-dose ionizing radiation induces mitochondrial fusion and increases expression of mitochondrial complexes I and III in hippocampal neurons”, Oncotarget, Vol. 6/31, Impact Journals, Orchard Park, https://doi.org/10.18632/oncotarget.5790
Chitchumroonchokchai, C. et al. (2004), “Xanthophylls and α-tocopherol decrease UVB-induced lipid peroxidation and stress signaling in human lens epithelial cells”, The Journal of Nutrition, Vol. 134/12, American Society for Nutritional Sciences, Bethesda, https://doi.org/10.1093/jn/134.12.3225.
Collins-Underwood, J. R. et al. (2008), “NADPH oxidase mediates radiation-induced oxidative stress in rat brain microvascular endothelial cells”, Free radical biology & medicine, Vol. 45/6, Elsevier, Amsterdam, https://doi.org/10.1016/j.freeradbiomed.2008.06.024.
de Jager, T.L., Cockrell, A.E., Du Plessis, S.S. (2017), “Ultraviolet Light Induced Generation of Reactive Oxygen Species”, in Ultraviolet Light in Human Health, Diseases and Environment. Advances in Experimental Medicine and Biology, Springer, Cham, https://doi.org/10.1007/978-3-319-56017-5_2
Demir, E. et al. (2020), “Nigella sativa oil and thymoquinone reduce oxidative stress in the brain tissue of rats exposed to total head irradiation”, International journal of radiation biology, Vol. 96/2, Informa, London, https://doi.org/10.1080/09553002.2020.1683636.
Eaton, J. W. (1994), “UV-mediated cataractogenesis: A radical perspective”, Documenta ophthalmologica, Vol. 88, Springer, London, https://doi.org/10.1007/BF01203677.
Fatma, N. et al. (2005), “Impaired homeostasis and phenotypic abnormalities in Prdx6-/- mice lens epithelial cells by reactive oxygen species: Increased expression and activation of TGFβ”, Cell death and differentiation, Vol. 12, Nature Portfolio, London, https://doi.org/10.1038/sj.cdd.4401597.
Fletcher, A. E (2010), “Free radicals, antioxidants and eye diseases: evidence from epidemiological studies on cataract and age-related macular degeneration”, Ophthalmic Research, Vol. 44, Karger International, Basel, https://doi.org/10.1159/000316476.
Ganea, E. and J. J. Harding (2006), “Glutathione-related enzymes and the eye”, Current eye research, Vol. 31/1, Informa, London, https://doi.org/10.1080/02713680500477347.
Giblin, F. J. et al. (2002), “UVA light in vivo reaches the nucleus of the guinea pig lens and produces deleterious, oxidative effects”, Experimental eye research, Vol. 75/4, Elsevier, Amsterdam, https://doi.org/10.1006/exer.2002.2039.
Giedzinski, E. et al. (2005), “Efficient production of reactive oxygen species in neural precursor cells after exposure to 250 MeV protons”, Radiation research, Vol. 164/4, Radiation Research Society, Bozeman, https://doi.org/10.1667/rr3369.1.
Hamada, N. et al. (2014), “Emerging issues in radiogenic cataracts and cardiovascular disease”, Journal of radiation research, Vol. 55/5, Oxford University Press, Oxford, https://doi.org/10.1093/jrr/rru036.
Hatoum, O. A. et al. (2006), “Radiation induces endothelial dysfunction in murine intestinal arterioles via enhanced production of reactive oxygen species”, Arteriosclerosis, Thrombosis, and Vascular Biology, Vol. 26/2, Lippincot Williams & Wilkins, Philadelphia, https://doi.org/10.1161/01.ATV.0000198399.40584.8C.
Hightower, K. and J. McCready (1992), “Mechanisms involved in cataract development following near-ultraviolet radiation of cultured lenses”, Current eye research, Vol. 11/7, Informa, London, https://doi.org/10.3109/02713689209000741.
Hightower, K. R. (1995), “The role of the lens epithelium in development of UV cataract”, Current eye research, Vol. 14/1, Informa, London, https://doi.org/10.3109/02713689508999916.
Hua, H. et al. (2019), “Protective effects of lanosterol synthase up-regulation in UV-B-induced oxidative stress”, Frontiers in pharmacology, Vol. 10, Frontiers Media SA, Lausanne, https://doi.org/10.3389/fphar.2019.00947.
Huang, L. et al. (2006), “Oxidation-induced changes in human lens epithelial cells 2. Mitochondria and the generation of reactive oxygen species”, Free radical biology & medicine, Vol. 41/6, Elsevier, Amsterdam, https://doi.org/10.1016/j.freeradbiomed.2006.05.023.
Huang, B. et al. (2019), “Amifostine suppresses the side effects of radiation on BMSCs by promoting cell proliferation and reducing ROS production”, Stem Cells International, Vol. 2019, Hindawi, London, https://doi.org/10.1155/2019/8749090.
Huang, B. et al. (2018), “Sema3a inhibits the differentiation of raw264.7 cells to osteoclasts under 2gy radiation by reducing inflammation”, PLoS ONE, Vol. 13/7, PLOS, San Francisco, https://doi.org/10.1371/journal.pone.0200000.
ICRU (1998), “ICRU report 57: conversion coefficients for use in radiological protection against external radiation”, Journal of the ICRU, Vol. 29/2, SAGE Publishing
Ismail, A. F. and S. M. El-Sonbaty (2016), “Fermentation enhances Ginkgo biloba protective role on gamma-irradiation induced neuroinflammatory gene expression and stress hormones in rat brain”, Journal of photochemistry and photobiology. B, Biology, Vol. 158, Elsevier, Amsterdam, https://doi.org/10.1016/j.jphotobiol.2016.02.039.
Ji, Y. et al. (2015), “The mechanism of UVB irradiation induced-apoptosis in cataract”, Molecular and cellular biochemistry, Vol. 401, Springer, London, https://doi.org/10.1007/s11010-014-2294-x.
Jiang, Q. et al. (2006), “UV radiation down-regulates Dsg-2 via Rac/NADPH oxidase-mediated generation of ROS in human lens epithelial cells”, International Journal of Molecular Medicine, Vol. 18/2, Spandidos Publishing Ltd, Athens, https://doi.org/10.3892/ijmm.18.2.381.
Jurja, S. et al. (2014), “Ocular cells and light: harmony or conflict?”, Romanian Journal of Morphology & Embryology, Vol. 55/2, Romanian Academy Publishing House, Bucharest, pp. 257–261.
Kang, L. et al. (2020), “Ganoderic acid A protects lens epithelial cells from UVB irradiation and delays lens opacity”, Chinese journal of natural medicines, Vol. 18/12, Elsevier, Amsterdam, https://doi.org/10.1016/S1875-5364(20)60037-1.
Karam, H. M. and R. R. Radwan (2019), “Metformin modulates cardiac endothelial dysfunction, oxidative stress and inflammation in irradiated rats: A new perspective of an antidiabetic drug”, Clinical and Experimental Pharmacology and Physiology, Vol. 46/12, Wiley-Blackwell, Hoboken, https://doi.org/10.1111/1440-1681.13148.
Karimi, N. et al. (2017), “Radioprotective effect of hesperidin on reducing oxidative stress in the lens tissue of rats”, International Journal of Pharmaceutical Investigation, Vol. 7/3, Phcog Net, Bengaluru, https://doi.org/10.4103/jphi.JPHI_60_17.
Kłuciński, P. et al. (2008), “Erythrocyte antioxidant parameters in workers occupationally exposed to low levels of ionizing radiation”, Annals of Agricultural and Environmental Medicine, Vol. 15/1, pp. 9-12.
Kook, S. H. et al. (2015), “Irradiation inhibits the maturation and mineralization of osteoblasts via the activation of Nrf2/HO-1 pathway”, Molecular and Cellular Biochemistry, Vol. 410/1-2, Springer, London, https://doi.org/10.1007/s11010-015-2559-z.
Kubo, E. et al. (2010), “Protein expression profiling of lens epithelial cells from Prdx6-depleted mice and their vulnerability to UV radiation exposure”, American Journal of Physiology, Vol. 298/2, American Physiological Society, Rockville, https://doi.org/10.1152/ajpcell.00336.2009.
Lee, J. et al. (2004), “Reactive oxygen species, aging, and antioxidative nutraceuticals”, Comprehensive reviews in food science and food safety, Vol. 3/1, Blackwell Publishing Ltd, Oxford, http://doi.org/10.1111/j.1541-4337.2004.tb00058.x.
Limoli, C. L. et al. (2007), “Redox changes induced in hippocampal precursor cells by heavy ion irradiation”, Radiation and environmental biophysics, Vol. 46/2, Springer, London, https://doi.org/10.1007/s00411-006-0077-9.
Limoli, C. L. et al. (2004), “Radiation response of neural precursor cells: linking cellular sensitivity to cell cycle checkpoints, apoptosis and oxidative stress”, Radiation research, Vol. 161/1, Radiation Research Society, Bozeman, https://doi.org/10.1667/rr3112.
Liu, F. et al. (2019), “Transcriptional response of murine bone marrow cells to total-body carbon-ion irradiation”, Mutation Research - Genetic Toxicology and Environmental Mutagenesis, Vol. 839, Elsevier, Amsterdam, https://doi.org/10.1016/j.mrgentox.2019.01.014.
Liu, Y. et al. (2018), “Protective effects of α2macroglobulin on human bone marrow mesenchymal stem cells in radiation injury”, Molecular Medicine Reports, Vol. 18/5, Spandidos Publishing Ltd, Athens, https://doi.org/10.3892/mmr.2018.9449.
Manda, K. et al. (2007), “Melatonin attenuates radiation-induced learning deficit and brain oxidative stress in mice”, Acta neurobiologiae experimentalis, Vol. 67/1, Nencki Institute of Experimental Biology, Warsaw, pp. 63 –70.
Manda, K., M. Ueno and K. Anzai (2008), “Memory impairment, oxidative damage and apoptosis induced by space radiation: ameliorative potential of alpha-lipoic acid”, Behavioural brain research, Vol. 187/2, Elsevier, Amsterdam, https://doi.org/10.1016/j.bbr.2007.09.033.
Mansour, H. H. (2013), “Protective effect of ginseng against gamma-irradiation-induced oxidative stress and endothelial dysfunction in rats”, EXCLI Journal, Vol. 12, Leibniz Research Centre for Working Environment and Human Factors, Dortmund, pp. 766-777.
Marshall, J. (1985), “Radiation and the ageing eye”, Ophthalmic & physiological optics, Vol. 5, Wiley-Blackwell, Hoboken, https://doi.org.10.1111/j.1475-1313.1985.tb00666.x.
Padgaonkar, V. A. et al. (2015) “Thioredoxin reductase activity may be more important than GSH level in protecting human lens epithelial cells against UVA light”, Photochemistry and photobiology, Vol. 91/2, Wiley-Blackwell, Hoboken, https://doi.org/10.1111/php.12404.
Pendergrass, W. et al. (2010), “X-ray induced cataract is preceded by LEC loss, and coincident with accumulation of cortical DNA, and ROS; similarities with age-related cataracts”, Molecular Vision, Vol. 16, Emory University, Atlanta, pp. 1496-513.
Philipp, J. et al. (2020), “Radiation Response of Human Cardiac Endothelial Cells Reveals a Central Role of the cGAS-STING Pathway in the Development of Inflammation”, Proteomes, Vol. 8/4, Multidisciplinary Digital Publishing Institute, Basel, https://doi.org/10.3390/proteomes8040030.
Quan, Y. et al. (2021), “Connexin hemichannels regulate redox potential via metabolite exchange and protect lens against cellular oxidative damage”, Redox biology, Vol. 46, Elsevier, Amsterdam, https://doi.org/10.1016/j.redox.2021.102102.
Ramadan, R. et al. (2020), “Connexin43 Hemichannel Targeting With TAT-Gap19 Alleviates Radiation-Induced Endothelial Cell Damage”, Frontiers in Pharmacology, Vol. 11, Frontiers Media SA, Lausanne, https://doi.org/10.3389/fphar.2020.00212
Rehman, M. U. et al. (2016), “Comparison of free radicals formation induced by cold atmospheric plasma, ultrasound, and ionizing radiation”, Archives of biochemistry and biophysics, Vol. 605, Elsevier, Amsterdam, https://doi.org/10.1016/j.abb.2016.04.005.
Rogers, C. S. et al. (2004), “The effects of sub-solar levels of UV-A and UV-B on rabbit corneal and lens epithelial cells”, Experimental eye research, Vol. 78, Elsevier, Amsterdam, https://doi.org/10.1016/j.exer.2003.12.011.
Rong, X. et al. (2019), “TRIM69 inhibits cataractogenesis by negatively regulating p53”, Redox biology, Vol. 22, Elsevier, Amsterdam, https://doi.org/10.1016/j.redox.2019.101157.
Rugo, R. E. and R. H. Schiestl (2004), “Increases in oxidative stress in the progeny of X-irradiated cells”, Radiation research, Vol. 162/4, Radiation Research Society, Bozeman, https://doi.org/10.1667/rr3238.
Santos, A. L., S. Sinha, and A. B. Linder (2018), “The good, the bad, and the ugly of ROS: New insights on aging and aging-related diseases from eukaryotic and prokaryotic model organisms”, Oxidative medicine and cellular longevity, Vol. 2018, Hindawi, London, https://doi.org/10.1155/2018/1941285.
Schoenfeld, M. P. et al. (2012), “A hypothesis on biological protection from space radiation through the use of new therapeutic gases as medical counter measures”, Medical gas research, Vol. 2/8, BioMed Central Ltd, London, https://doi.org/10.1186/2045-9912-2-8.
Sharma, U. C. et al. (2018), “Effects of a novel peptide Ac-SDKP in radiation-induced coronary endothelial damage and resting myocardial blood flow”, Cardio-oncology, Vol. 4, BioMed Central Ltd, London, https://doi.org/10.1186/s40959-018-0034-1.
Shen, Y. et al. (2018), “Transplantation of bone marrow mesenchymal stem cells prevents radiation-induced artery injury by suppressing oxidative stress and inflammation”, Oxidative Medicine and Cellular Longevity, Vol. 2018, Hindawi, London, https://doi.org/10.1155/2018/5942916.
Slezak, J. et al. (2017), “Potential markers and metabolic processes involved in the mechanism of radiation-induced heart injury”, Canadian journal of physiology and pharmacology, Vol. 95/10, Canadian Science Publishing, Ottawa, https://doi.org/10.1139/cjpp-2017-0121.  
Soloviev, A. I. and I.V. Kizub (2019), “Mechanisms of vascular dysfunction evoked by ionizing radiation and possible targets for its pharmacological correction”, Biochemical pharmacology, Vol. 159, Elsevier, Amsterdam, https://doi.org/10.1016/j.bcp.2018.11.019.
Soltani, B. (2016), “Nanoformulation of curcumin protects HUVEC endothelial cells against ionizing radiation and suppresses their adhesion to monocytes: potential in prevention of radiation-induced atherosclerosis”, Biotechnology Letters, Vol. 38, Springer, London, https://doi.org/10.1007/s10529-016-2189-x.
Soucy, K. G. et al. (2011), “HZE 56Fe-Ion Irradiation Induces Endothelial Dysfunction in Rat Aorta: Role of Xanthine Oxidase”, Radiation Research, Vol. 176/4, Radiation Research Society, Bozeman, https://doi.org/10.1667/RR2598.1. 
Soucy, K. G. et al. (2010), “Dietary inhibition of xanthine oxidase attenuates radiation-induced endothelial dysfunction in rat aorta”, Journal of Applied Physiology, Vol. 108/5, American Physiological Society, Rockville, https://doi.org/10.1152/japplphysiol.00946.2009.
Spector, A. (1990), “Oxidation and aspects of ocular pathology”, The CLAO journal, Vol. 16, Contact Lens Association of Ophthalmologists, Colorado, pp. S8-10.
Stohs, S. (1995), “The role of free radicals in toxicity and disease”, Journal of Basic and Clinical Physiology and Pharmacology, Vol. 6/3-4, Walter de Gruyter GmbH, Berlin, pp. 205-228.
Suman, S. et al. (2013), “Therapeutic and space radiation exposure of mouse brain causes impaired DNA repair response and premature senescence by chronic oxidant production”, Aging, Vol. 5/8, Impact Journals, Orchard Park, https://doi.org/10.18632/aging.100587.
Tahimic, C. G. T., and R. K. Globus (2017), “Redox signaling and its impact on skeletal and vascular responses to spaceflight”, International Journal of Molecular Sciences, Vol. 18/10, Multidisciplinary Digital Publishing Institute, Basel, https://doi.org/10.3390/ijms18102153.
Tangvarasittichai, O. and S. Tangvarasittichai (2018), “Oxidative stress, ocular disease and diabetes retinopathy”, Current pharmaceutical design, Vol. 24/40, Bentham Science Publishers, Sharjah, https://doi.org/10.2174/1381612825666190115121531.
Taysi, S. et al. (2012), “Zinc administration modulates radiation-induced oxidative injury in lens of rat”, Pharmacognosy Magazine, Vol. 8/2, https://doi.org/10.4103/0973-1296.103646
Tian, Y. et al. (2017), “The Impact of Oxidative Stress on the Bone System in Response to the Space Special Environment”, International Journal of Molecular Sciences, Vol. 18/10, Multidisciplinary Digital Publishing Institute, Basel, https://doi.org/10.3390/ijms18102132.
Tseng, B. P. et al. (2014), “Functional consequences of radiation-induced oxidative stress in cultured neural stem cells and the brain exposed to charged particle irradiation”, Antioxidants & redox signaling, Vol. 20/9, Mary Ann Leibert Inc., Larchmont, https://doi.org/10.1089/ars.2012.5134.
Turner, N. D. et al. (2002), “Opportunities for nutritional amelioration of radiation-induced cellular damage”, Nutrition, Vol. 18/10, Elsevier Inc, New York, http://doi.org/10.1016/S0899-9007(02)00945-0.
Ungvari, Z. et al. (2013), “Ionizing Radiation Promotes the Acquisition of a Senescence-Associated Secretory Phenotype and Impairs Angiogenic Capacity in Cerebromicrovascular Endothelial Cells: Role of Increased DNA Damage and Decreased DNA Repair Capacity in Microvascular Radiosensitivity”, The Journals of Gerontology Series A: Biological Sciences and Medical Sciences, Vol. 68/12, Oxford University Press, Oxford, https://doi.org/10.1093/gerona/glt057.
Varma, S. D. et al. (2011), “Role of ultraviolet irradiation and oxidative stress in cataract formation-medical prevention by nutritional antioxidants and metabolic agonists”, Eye & contact lens, Vol. 37/4, Lippincot Williams & Wilkins, Philadelphia, https://doi.org/10.1097/ICL.0b013e31821ec4f2.
Venkatesulu, B. P. et al. (2018), “Radiation-Induced Endothelial Vascular Injury: A Review of Possible Mechanisms”, JACC: Basic to Translational Science, Vol. 3/4, Elsevier, Amsterdam, https://doi.org/10.1016/j.jacbts.2018.01.014.
Veeraraghavan, J. et al. (2011), “Low-dose gamma-radiation-induced oxidative stress response in mouse brain and gut: regulation by NFκB-MnSOD cross-signaling”, Mutation research, Vol. 718/1-2, Elsevier, Amsterdam, https://doi.org/10.1016/j.mrgentox.2010.10.006.
Wang, C. et al. (2016), “Protective effects of cerium oxide nanoparticles on MC3T3-E1 osteoblastic cells exposed to X-ray irradiation”, Cellular Physiology and Biochemistry, Vol. 38/4, Karger International, Basel, https://doi.org/10.1159/000443092.
Wang, H. et al. (2019a), “Radiation-induced heart disease: a review of classification, mechanism and prevention”, International Journal of Biological Sciences, Vol. 15/10, Ivyspring International Publisher, Sydney, https://doi.org/10.7150/ijbs.35460.
Wang, H. et al. (2019b), “Gamma Radiation-Induced Disruption of Cellular Junctions in HUVECs Is Mediated through Affecting MAPK/NF-κB Inflammatory Pathways”, Oxidative Medicine and Cellular Longevity, Vol. 2019, Hindawi, London, https://doi.org/10.1155/2019/1486232.
Wegener, A. R. (1994), “In vivo studies on the effect of UV-radiation on the eye lens in animals”, Documenta ophthalmologica, Vol. 88, Springer, London, https://doi.org/10.1007/BF01203676.
Weinreb O. and A. Dovrat (1996), “Transglutaminase involvement in UV-A damage to the eye lens”, Experimental eye research, Vol. 63/5, Elsevier, London, https://doi.org/10.1006/exer.1996.0150.
Yang, H. et al. (2020), “Cytoprotective role of humanin in lens epithelial cell oxidative stress-induced injury”, Molecular medicine reports, Vol. 22/2, Spandidos Publishing Ltd, Athens, https://doi.org/10.3892/mmr.2020.11202.
Yao, K. et al. (2008), “The flavonoid, fisetin, inhibits UV radiation-induced oxidative stress and the activation of NF-κB and MAPK signaling in human lens epithelial cells”, Molecular Vision, Vol. 14, Emory University, Atlanta, pp. 1865-1871.
Yao, J. et al. (2009), “UVB radiation induces human lens epithelial cell migration via NADPH oxidase-mediated generation of reactive oxygen species and up-regulation of matrix metalloproteinases”, International Journal of Molecular Medicine, Vol. 24/2, Spandidos Publishing Ltd, Athens, https://doi.org/10.3892/ijmm_00000218.
Yves, C. (2000), "Oxidative stress and Alzheimer disease", The American Journal of Clinical Nutrition, Vol. 71/2, https://doi.org/10.1093/ajcn/71.2.621s.
Zhang, J. et al. (2012), “Ultraviolet radiation-induced cataract in mice: The effect of age and the potential biochemical mechanism”, Investigative ophthalmology & visual science, Vol. 53, Association for Research in Vision and Ophthalmology, Rockville, https://doi.org/10.1167/iovs.12-10482.
Zhang, L. et al. (2020), “Amifostine inhibited the differentiation of RAW264.7 cells into osteoclasts by reducing the production of ROS under 2 Gy radiation”, Journal of Cellular Biochemistry, Vol. 121/1, John Wiley & Sons, Ltd., Hoboken, https://doi.org/10.1002/jcb.29247.
Zhang, L. et al. (2018), “Astragalus polysaccharide inhibits ionizing radiation-induced bystander effects by regulating MAPK/NF-κB signaling pathway in bone mesenchymal stem cells (BMSCs)”, Medical Science Monitor, Vol. 24, International Scientific Information, Inc., Melville, https://doi.org/10.12659/MSM.909153.
Zigman, S. et al. (2000), “Effects of intermittent UVA exposure on cultured lens epithelial cells”, Current Eye Research, Vol. 20/2, Informa UK Limited, London, https://doi.org/10.1076/0271-3683(200002)2021-DFT095.
Zigman, S. et al. (1995), “Damage to cultured lens epithelial cells of squirrels and rabbits by UV-A (99.9%) plus UV-B (0.1%) radiation and alpha tocopherol protection”, Molecular and cellular biochemistry, Vol. 143, Springer, London, https://doi.org/10.1007/BF00925924.